membrane fusion protein, multidrug efflux system
KEGG ortholog K21135
Symbol: mexM

Genes in model organisms
- Pseudomonas aeruginosa PAO1: PA1435
